Flow diagram of the P53/apoptosis pathway
Predicting the response of localised oesophageal cancer to neo-adjuvant chemoradiation. Charles M Gillham, et al. World J Surg Oncol. 2007;5:97-97. PMC1999497, F2

Flow diagram of the P53/apoptosis pathway. Constituents of this pathway are the most commonly assessed predictive markers in oesophageal cancer [19].

Possible Homo sapiens genes, matched automatically to the figure's text: BCL2, BAX, APAF1
